N-acetylmuramate degradation in Petrotoga mobilis (strain DSM 10674 / SJ95)

Class: Amino-sugar metabolism

Member: N-acetylmuramic acid 6-phosphate etherase, gene murQ (Pmob_0485), UniProt A9BFQ1, EC 4.2.1.126
  N-acetyl-D-muramate 6-phosphate + H2O = N-acetyl-D-glucosamine 6-phosphate + (R)-lactate [RHEA:26410]
  Evidence for the pathway: by sequence model
